A KEGG ortholog group

## Reactions catalysed
Dehydroepiandrosterone + H+ + Oxygen + NADPH <=> 16alpha-Hydroxydehydroepiandrosterone + NADP+ + H2O (R03408)

## Pathways
Steroid hormone biosynthesis (map00140)
Serotonergic synapse (map04726)

## Functional classification
KEGG Orthology (KO) > Brite Hierarchies > Protein families: metabolism > Cytochrome P450
Enzymes > 1. Oxidoreductases > 1.14  Acting on paired donors, with incorporation or reduction of molecular oxygen > 1.14.14  With reduced flavin or flavoprotein as one donor, and incorporation of one atom of oxygen into the other donor > 1.14.14.1  unspecific monooxygenase
Cytochrome P450 > Cytochrome P450, animal type > CYP2 family

The ortholog described above: cytochrome P450 family 2 subfamily D
KEGG ortholog K07414
Symbol: CYP2D
EC: 1.14.14.1

## Genes in model organisms
Homo sapiens (human): CYP2D6
Mus musculus (house mouse): Cyp2d10, Cyp2d9, Cyp2d34, Cyp2d12, Cyp2d11, Cyp2d22, Cyp2d13, Cyp2d40, Cyp2d26
Rattus norvegicus (rat): Cyp2d4, Cyp2d3, Cyp2d2, Cyp2d1, Cyp2d5

## Cross-references
R03408

## References
Wong G et al. Gene family of male-specific testosterone 16 alpha-hydroxylase (C-P-450(16) alpha) in mouse liver: cDNA sequences, neonatal imprinting, and reversible regulation by androgen. Biochemistry 26:8683-90 (1987) PMID:2831949
Iliff JJ et al. Epoxyeicosanoid signaling in CNS function and disease. Prostaglandins Other Lipid Mediat 91:68-84 (2010) doi:10.1016/j.prostaglandins.2009.06.004
